Possible Homo sapiens genes, matched automatically to the figure's text: SFRP1, DKK3, APC, GSK3B, CTNNB1

Caption: A. When Wnt signaling is activated, the Wnt ligand binds to the Frizzled (Fzd) receptor and LRP5/6 (LRP) co-receptor and stimulates LRP5/6 phosphorylation with the help of Dishevelled (DVL). Phosphorylated LRP recruits Axin to the membrane and disrupts the beta-catenin degradation complex. Beta-catenin accumulates in the cytoplasm and enters into the nucleus, where it binds to Tcf/Lef and co-activators triggering Wnt target gene transcription. PNU-74654, a drug-like compound, disrupts the beta-catenin/Tcf complex and arrests Wnt target gene transcription. B. When Wnt signaling is not activated (either by Wnt ligand sequestration by sFRPs and/or LRP5/6 inhibition by DKK3), cytoplasmic beta-catenin is phosphorylated by the beta-catenin degradation complex consisting of APC, Axin, GSK3beta and CKIα. Phosphorylated beta-catenin is then recognized by beta-Trcp and is degraded via the ubiquitin-proteasome pathway.
Paper: Inhibition of the Tcf/beta-catenin complex increases apoptosis and impairs adrenocortical tumor cell proliferation and adrenal steroidogenesis. Letícia F. Leal, et al. Oncotarget. 2015 Dec 15;6(40):43016-43032. PMC4767488, F1
Pathway figure: Inhibition of the Tcf/beta-catenin complex increases apoptosis and impairs adrenocortical tumor cell proliferation and adrenal steroidogenesis
